Organism: Gossypium hirsutum
Source: GreenCells (part 1 of 3)
Tissue: ovule

Markers from single-cell data (mRNA) (3217):
- evm.TU.Gh_D10G1540
- evm.TU.Gh_A10G1006
- evm.TU.Gh_D03G1537
- evm.TU.Gh_D07G1908
- evm.TU.Gh_A02G0382
- evm.TU.Gh_A05G3489
- evm.TU.Gh_D08G2420
- evm.TU.Gh_D03G0541
- evm.TU.Gh_A01G0490
- evm.TU.Gh_A08G2028
- evm.TU.Gh_D05G3256
- evm.TU.Gh_D08G0725
- evm.TU.Gh_A07G1915
- evm.TU.Gh_D07G2138
- evm.TU.Gh_D05G2589
- evm.TU.Gh_D04G0130
- evm.TU.Gh_D10G0069
- evm.TU.Gh_A05G2328
- evm.TU.Gh_A03G1989
- evm.TU.Gh_A10G0065
- evm.TU.Gh_A07G1914
- evm.TU.Gh_A09G1621
- evm.TU.Gh_A02G0264
- evm.TU.Gh_A12G1502
- evm.TU.Gh_A05G2219
- evm.TU.Gh_A05G2114
- evm.TU.Gh_A11G2426
- evm.TU.Gh_D06G1136
- evm.TU.Gh_A09G1182
- evm.TU.Gh_D01G0651
- evm.TU.Gh_A10G1317
- evm.TU.Gh_A07G1529
- evm.TU.Gh_A09G1272
- evm.TU.Gh_D12G1297
- evm.TU.Gh_A09G2254
- evm.TU.Gh_A12G1447
- evm.TU.Gh_D07G2137
- evm.TU.Gh_D12G2670
- evm.TU.Gh_A09G1084
- evm.TU.Gh_Sca004922G01
- evm.TU.Gh_D05G3612
- evm.TU.Gh_A05G0808
- evm.TU.Gh_A03G1517
- evm.TU.Gh_A12G2341
- evm.TU.Gh_D05G0142
- evm.TU.Gh_A12G1766
- evm.TU.Gh_A05G0080
- evm.TU.Gh_D07G1679
- evm.TU.Gh_D02G0484
- evm.TU.Gh_A05G0910
- evm.TU.Gh_D09G2016
- evm.TU.Gh_D05G1581
- evm.TU.Gh_D12G1199
- evm.TU.Gh_A05G1416
- evm.TU.Gh_A11G0955
- evm.TU.Gh_A13G0185
- evm.TU.Gh_A05G3831
- evm.TU.Gh_D04G0986
- evm.TU.Gh_D10G2311
- evm.TU.Gh_D12G1922
- evm.TU.Gh_D10G0461
- evm.TU.Gh_D01G1975
- evm.TU.Gh_D07G0246
- evm.TU.Gh_D07G1331
- evm.TU.Gh_D09G1275
- evm.TU.Gh_D13G1839
- evm.TU.Gh_A06G0960
- evm.TU.Gh_A02G1442
- evm.TU.Gh_A07G1720
- evm.TU.Gh_A01G1726
- evm.TU.Gh_D08G2211
- evm.TU.Gh_A11G1441
- evm.TU.Gh_A10G0114
- evm.TU.Gh_D03G1725
- evm.TU.Gh_A13G0387
- evm.TU.Gh_D08G0945
- evm.TU.Gh_D12G2717
- evm.TU.Gh_D11G1203
- evm.TU.Gh_D05G2506
- evm.TU.Gh_A10G0444
- evm.TU.Gh_D08G0946
- evm.TU.Gh_D02G0251
- evm.TU.Gh_D12G0772
- evm.TU.Gh_D04G1824
- evm.TU.Gh_D11G1103
- evm.TU.Gh_A10G0307
- evm.TU.Gh_A10G0279
- evm.TU.Gh_A12G1076
- evm.TU.Gh_A08G2420
- evm.TU.Gh_D13G0844
- evm.TU.Gh_A10G1990
- evm.TU.Gh_A02G1074
- evm.TU.Gh_A08G2283
- evm.TU.Gh_A12G1044
- evm.TU.Gh_Sca006909G01
- evm.TU.Gh_D07G1738
- evm.TU.Gh_A01G1929
- evm.TU.Gh_D05G1184
- evm.TU.Gh_D10G0280
- evm.TU.Gh_D01G2186
- evm.TU.Gh_D11G3169
- evm.TU.Gh_D02G2178
- evm.TU.Gh_A05G2246
- evm.TU.Gh_D02G1606
- evm.TU.Gh_A13G2072
- evm.TU.Gh_D12G1163
- evm.TU.Gh_D11G2574
- evm.TU.Gh_D01G2240
- evm.TU.Gh_D02G0792
- evm.TU.Gh_A05G0127
- evm.TU.Gh_D05G0470
- evm.TU.Gh_A03G0986
- evm.TU.Gh_D05G3884
- evm.TU.Gh_D05G0189
- evm.TU.Gh_D02G2362
- evm.TU.Gh_D12G2049
- evm.TU.Gh_A05G2793
- evm.TU.Gh_A05G2211
- evm.TU.Gh_A08G0833
- evm.TU.Gh_D08G0215
- evm.TU.Gh_D05G2161
- evm.TU.Gh_A05G3980
- evm.TU.Gh_A02G0750
- evm.TU.Gh_D09G1461
- evm.TU.Gh_D01G1044
- evm.TU.Gh_A03G1922
- evm.TU.Gh_A12G0033
- evm.TU.Gh_D01G0045
- evm.TU.Gh_A08G0195
- evm.TU.Gh_D07G0804
- evm.TU.Gh_D01G1673
- evm.TU.Gh_Sca005252G03
- evm.TU.Gh_A07G0581
- evm.TU.Gh_A06G1783
- evm.TU.Gh_D12G1738
- evm.TU.Gh_A01G0489
- evm.TU.Gh_A10G2004
- evm.TU.Gh_D05G2355
- evm.TU.Gh_A11G2650
- evm.TU.Gh_A02G0188
- evm.TU.Gh_D10G0120
- evm.TU.Gh_D13G2479
- evm.TU.Gh_A07G0742
- evm.TU.Gh_D13G0067
- evm.TU.Gh_A08G1850
- evm.TU.Gh_A03G2061
- evm.TU.Gh_A09G1923
- evm.TU.Gh_A13G1920
- evm.TU.Gh_D03G1020
- evm.TU.Gh_D11G3357
- evm.TU.Gh_D10G0313
- evm.TU.Gh_A04G1419
- evm.TU.Gh_A13G1509
- evm.TU.Gh_A01G1981
- evm.TU.Gh_D03G1808
- evm.TU.Gh_A03G1170
- evm.TU.Gh_A02G0400
- evm.TU.Gh_D08G2441
- evm.TU.Gh_D08G1228
- evm.TU.Gh_A02G1751
- evm.TU.Gh_A08G1054
- evm.TU.Gh_A05G0537
- evm.TU.Gh_A01G0045
- evm.TU.Gh_D09G0583
- evm.TU.Gh_A05G3386
- evm.TU.Gh_A09G2048
- evm.TU.Gh_A11G0179
- evm.TU.Gh_A09G0140
- evm.TU.Gh_A04G0160
- evm.TU.Gh_A05G2721
- evm.TU.Gh_D10G0091
- evm.TU.Gh_D12G1564
- evm.TU.Gh_D09G2073
- evm.TU.Gh_D01G1698
- evm.TU.Gh_A10G1012
- evm.TU.Gh_D01G1675
- evm.TU.Gh_D05G2553
- evm.TU.Gh_D12G1777
- evm.TU.Gh_A11G1047
- evm.TU.Gh_D05G3023
- evm.TU.Gh_A08G2454
- evm.TU.Gh_A01G1160
- evm.TU.Gh_A05G0577
- evm.TU.Gh_A10G0116
- evm.TU.Gh_A02G0708
- evm.TU.Gh_D06G2232
- evm.TU.Gh_A02G1119
- evm.TU.Gh_A09G2323
- evm.TU.Gh_A13G1080
- evm.TU.Gh_A11G0297
- evm.TU.Gh_D07G0433
- evm.TU.Gh_A09G2217
- evm.TU.Gh_D13G1549
- evm.TU.Gh_D09G1171
- evm.TU.Gh_D01G0370
- evm.TU.Gh_D05G0706
- evm.TU.Gh_D12G1213
- evm.TU.Gh_D05G2103
- evm.TU.Gh_A02G0434
- evm.TU.Gh_A03G2073
- evm.TU.Gh_A03G1923
- evm.TU.Gh_A02G1496
- evm.TU.Gh_Sca004803G05
- evm.TU.Gh_D03G1105
- evm.TU.Gh_D01G0422
- evm.TU.Gh_A03G1744
- evm.TU.Gh_D13G2378
- evm.TU.Gh_A01G1994
- evm.TU.Gh_D05G2983
- evm.TU.Gh_A01G1434
- evm.TU.Gh_A04G0369
- evm.TU.Gh_D10G2084
- evm.TU.Gh_A08G0201
- evm.TU.Gh_D01G1974
- evm.TU.Gh_D13G2308
- evm.TU.Gh_D05G0991
- evm.TU.Gh_A13G0056
- evm.TU.Gh_D10G0943
- evm.TU.Gh_D13G2098
- evm.TU.Gh_A03G1265
- evm.TU.Gh_D09G2131
- evm.TU.Gh_D12G0048
- evm.TU.Gh_D05G0671
- evm.TU.Gh_A11G2387
- evm.TU.Gh_A05G2468
- evm.TU.Gh_D01G1713
- evm.TU.Gh_A12G0520
- evm.TU.Gh_D10G2574
- evm.TU.Gh_D05G3544
- evm.TU.Gh_A09G1935
- evm.TU.Gh_A05G1789
- evm.TU.Gh_A08G1071
- evm.TU.Gh_A13G1409
- evm.TU.Gh_A02G0049
- evm.TU.Gh_A05G2293
- evm.TU.Gh_Sca095298G01
- evm.TU.Gh_Sca005321G01
- evm.TU.Gh_D01G1403
- evm.TU.Gh_D01G0743
- evm.TU.Gh_A09G1683
- evm.TU.Gh_A07G0671
- evm.TU.Gh_D03G1709
- evm.TU.Gh_D05G3882
- evm.TU.Gh_D07G0313
- evm.TU.Gh_A10G0692
- evm.TU.Gh_A07G0256
- evm.TU.Gh_A09G1424
- evm.TU.Gh_A11G1661
- evm.TU.Gh_D09G0898
- evm.TU.Gh_A10G0817
- evm.TU.Gh_A03G1067
- evm.TU.Gh_A01G0724
- evm.TU.Gh_A12G1598
- evm.TU.Gh_A05G1930
- evm.TU.Gh_D09G2404
- evm.TU.Gh_A05G3147
- evm.TU.Gh_D05G3098
- evm.TU.Gh_D05G2160
- evm.TU.Gh_D11G1900
- evm.TU.Gh_D10G1845
- evm.TU.Gh_A01G0329
- evm.TU.Gh_D09G1528
- evm.TU.Gh_A12G1874
- evm.TU.Gh_A05G2717
- evm.TU.Gh_A01G0140
- evm.TU.Gh_D13G1724
- evm.TU.Gh_A13G1979
- evm.TU.Gh_D09G0133
- evm.TU.Gh_A12G0364
- evm.TU.Gh_A13G0288
- evm.TU.Gh_A07G1937
- evm.TU.Gh_A13G1750
- evm.TU.Gh_A13G2207
- evm.TU.Gh_A12G2092
- evm.TU.Gh_A11G0151
- evm.TU.Gh_A13G2227
- evm.TU.Gh_A06G0447
- evm.TU.Gh_A09G0584
- evm.TU.Gh_A09G0397
- evm.TU.Gh_A08G0332
- evm.TU.Gh_D06G2137
- evm.TU.Gh_D05G1864
- evm.TU.Gh_A02G1547
- evm.TU.Gh_D13G1345
- evm.TU.Gh_D03G0455
- evm.TU.Gh_D05G0232
- evm.TU.Gh_D03G0256
- evm.TU.Gh_D08G1785
- evm.TU.Gh_D01G0184
- evm.TU.Gh_A07G1705
- evm.TU.Gh_A13G0033
- evm.TU.Gh_D09G1021
- evm.TU.Gh_D13G0273
- evm.TU.Gh_A05G3422
- evm.TU.Gh_A06G0885
- evm.TU.Gh_A06G1144
- evm.TU.Gh_A06G1961
- evm.TU.Gh_A09G2441
- evm.TU.Gh_A10G1703
- evm.TU.Gh_A10G0197
- evm.TU.Gh_D09G0411
- evm.TU.Gh_D04G0188
- evm.TU.Gh_A09G2272
- evm.TU.Gh_A07G0119
- evm.TU.Gh_D04G0298
- evm.TU.Gh_D03G1690
- evm.TU.Gh_D11G0509
- evm.TU.Gh_D09G1432
- evm.TU.Gh_D10G1972
- evm.TU.Gh_D08G0813
- evm.TU.Gh_D05G2931
- evm.TU.Gh_A10G0661
- evm.TU.Gh_A01G0993
- evm.TU.Gh_A05G3665
- evm.TU.Gh_D06G2197
- evm.TU.Gh_A11G1178
- evm.TU.Gh_D10G1628
- evm.TU.Gh_A03G0784
- evm.TU.Gh_A10G1461
- evm.TU.Gh_A06G2026
- evm.TU.Gh_A05G2745
- evm.TU.Gh_A02G0951
- evm.TU.Gh_D13G0307
- evm.TU.Gh_A09G2204
- evm.TU.Gh_D02G1704
- evm.TU.Gh_A11G1846
- evm.TU.Gh_A02G1422
- evm.TU.Gh_D09G2057
- evm.TU.Gh_D06G2095
- evm.TU.Gh_D06G0058
- evm.TU.Gh_D10G2630
- evm.TU.Gh_A05G3744
- evm.TU.Gh_A08G0883
- evm.TU.Gh_D05G2740
- evm.TU.Gh_D06G1403
- evm.TU.Gh_A02G0366
- evm.TU.Gh_D02G0577
- evm.TU.Gh_A05G0432
- evm.TU.Gh_Sca005172G02
- evm.TU.Gh_D05G2676
- evm.TU.Gh_D12G2137
- evm.TU.Gh_A07G1067
- evm.TU.Gh_A02G0788
- evm.TU.Gh_A02G1457
- evm.TU.Gh_A02G0763
- evm.TU.Gh_A09G0717
- evm.TU.Gh_A05G2848
- evm.TU.Gh_D02G1738
- evm.TU.Gh_D09G2465
- evm.TU.Gh_A12G2335
- evm.TU.Gh_D08G1218
- evm.TU.Gh_D01G1337
- evm.TU.Gh_A08G1828
- evm.TU.Gh_D13G0174
- evm.TU.Gh_D05G2551
- evm.TU.Gh_D02G0837
- evm.TU.Gh_D03G1671
- evm.TU.Gh_A12G0968
- evm.TU.Gh_A07G1726
- evm.TU.Gh_A06G1926
- evm.TU.Gh_Sca004851G04
- evm.TU.Gh_A09G0699
- evm.TU.Gh_D11G1335
- evm.TU.Gh_D12G1664
- evm.TU.Gh_D10G0695
- evm.TU.Gh_A05G3304
- evm.TU.Gh_A06G1970
- evm.TU.Gh_D05G2213
- evm.TU.Gh_A10G2093
- evm.TU.Gh_A11G0567
- evm.TU.Gh_A10G0305
- evm.TU.Gh_D12G1080
- evm.TU.Gh_D08G1452
- evm.TU.Gh_D08G0280
- evm.TU.Gh_A11G1152
- evm.TU.Gh_A07G0226
- evm.TU.Gh_D10G0255
- evm.TU.Gh_D09G2145
- evm.TU.Gh_A06G1321
- evm.TU.Gh_D12G1569
- evm.TU.Gh_D09G0868
- evm.TU.Gh_A13G0256
- evm.TU.Gh_A04G1223
- evm.TU.Gh_D10G2363
- evm.TU.Gh_A10G0729
- evm.TU.Gh_A02G1218
- evm.TU.Gh_D02G0719
- evm.TU.Gh_A12G0676
- evm.TU.Gh_D06G0268
- evm.TU.Gh_D07G2336
- evm.TU.Gh_A03G0552
- evm.TU.Gh_D05G0670
- evm.TU.Gh_D06G1756
- evm.TU.Gh_D01G1186
- evm.TU.Gh_D04G2035
- evm.TU.Gh_A11G2635
- evm.TU.Gh_A09G1508
- evm.TU.Gh_D03G0811
- evm.TU.Gh_D02G0770
- evm.TU.Gh_A04G0464
- evm.TU.Gh_D03G0977
- evm.TU.Gh_D06G1650
- evm.TU.Gh_D05G1561
- evm.TU.Gh_Sca007581G01
- evm.TU.Gh_D12G0658
- evm.TU.Gh_A01G1111
- evm.TU.Gh_D01G0701
- evm.TU.Gh_D08G1114
- evm.TU.Gh_D12G2343
- evm.TU.Gh_A04G0022
- evm.TU.Gh_D13G2539
- evm.TU.Gh_D05G0705
- evm.TU.Gh_D13G0393
- evm.TU.Gh_A11G2680
- evm.TU.Gh_A02G0920
- evm.TU.Gh_A05G2290
- evm.TU.Gh_A07G2120
- evm.TU.Gh_A02G1236
- evm.TU.Gh_D04G1586
- evm.TU.Gh_D07G0214
- evm.TU.Gh_D10G0732
- evm.TU.Gh_D03G1184
- evm.TU.Gh_D02G1150
- evm.TU.Gh_A01G1787
- evm.TU.Gh_A02G1781
- evm.TU.Gh_A01G0680
- evm.TU.Gh_D02G1615
- evm.TU.Gh_A08G1168
- evm.TU.Gh_D02G1769
- evm.TU.Gh_A09G2467
- evm.TU.Gh_A09G1924
- evm.TU.Gh_A07G0772
- evm.TU.Gh_D13G0147
- evm.TU.Gh_D05G0218
- evm.TU.Gh_D09G1059
- evm.TU.Gh_D09G2020
- evm.TU.Gh_A13G2329
- evm.TU.Gh_A06G0188
- evm.TU.Gh_A13G2343
- evm.TU.Gh_D02G1099
- evm.TU.Gh_D10G2153
- evm.TU.Gh_A11G1166
- evm.TU.Gh_A02G0912
- evm.TU.Gh_A05G0536
- evm.TU.Gh_A11G1442
- evm.TU.Gh_A03G1036
- evm.TU.Gh_D09G1460
- evm.TU.Gh_A09G1374
- evm.TU.Gh_D05G2484
- evm.TU.Gh_D12G2433
- evm.TU.Gh_D03G0421
- evm.TU.Gh_D06G1871
- evm.TU.Gh_D04G1318
- evm.TU.Gh_D04G0293
- evm.TU.Gh_D09G1575
- evm.TU.Gh_A02G1280
- evm.TU.Gh_A05G3310
- evm.TU.Gh_D12G0472
- evm.TU.Gh_D11G3247
- evm.TU.Gh_A05G2224
- evm.TU.Gh_D10G2595
- evm.TU.Gh_A03G0997
- evm.TU.Gh_A01G0871
- evm.TU.Gh_D13G1609
- evm.TU.Gh_A03G2168
- evm.TU.Gh_A10G0504
- evm.TU.Gh_A05G3962
- evm.TU.Gh_D02G2045
- evm.TU.Gh_A03G0929
- evm.TU.Gh_D05G0600
- evm.TU.Gh_A12G2706
- evm.TU.Gh_A10G1587
- evm.TU.Gh_A07G0306
- evm.TU.Gh_D07G0811
- evm.TU.Gh_D05G1763
- evm.TU.Gh_D02G1554
- evm.TU.Gh_A09G2418
- evm.TU.Gh_D12G2570
- evm.TU.Gh_A08G2385
- evm.TU.Gh_A12G2444
- evm.TU.Gh_D08G1333
- evm.TU.Gh_D08G1956
- evm.TU.Gh_D06G0252
- evm.TU.Gh_A11G2314
- evm.TU.Gh_A13G0497
- evm.TU.Gh_D12G0170
- evm.TU.Gh_D10G1843
- evm.TU.Gh_D05G0651
- evm.TU.Gh_A09G1021
- evm.TU.Gh_D01G0906
- evm.TU.Gh_D08G0522
- evm.TU.Gh_D08G0465
- evm.TU.Gh_D13G1873
- evm.TU.Gh_D11G2751
- evm.TU.Gh_D01G0514
- evm.TU.Gh_A05G2146
- evm.TU.Gh_A05G0531
- evm.TU.Gh_A05G2088
- evm.TU.Gh_D08G0811
- evm.TU.Gh_Sca005232G01
- evm.TU.Gh_D03G0203
- evm.TU.Gh_A10G0264
- evm.TU.Gh_A08G1726
- evm.TU.Gh_D06G1514
- evm.TU.Gh_A11G2436
- evm.TU.Gh_D06G2374
- evm.TU.Gh_D08G0810
- evm.TU.Gh_D10G2255
- evm.TU.Gh_A07G0083
- evm.TU.Gh_D09G1042
- evm.TU.Gh_A08G0434
- evm.TU.Gh_A08G1051
- evm.TU.Gh_D10G1587
- evm.TU.Gh_A13G1538
- evm.TU.Gh_D09G1582
- evm.TU.Gh_A12G2305
- evm.TU.Gh_D12G0260
- evm.TU.Gh_A07G2126
- evm.TU.Gh_A09G2051
- evm.TU.Gh_A08G0911
- evm.TU.Gh_A11G2431
- evm.TU.Gh_A07G0750
- evm.TU.Gh_A10G1973
- evm.TU.Gh_D07G2215
- evm.TU.Gh_A01G0622
- evm.TU.Gh_D06G0070
- evm.TU.Gh_A13G2208
- evm.TU.Gh_D11G0303
- evm.TU.Gh_A12G1116
- evm.TU.Gh_D09G2258
- evm.TU.Gh_D13G2058
- evm.TU.Gh_A01G1090
- evm.TU.Gh_A07G0017
- evm.TU.Gh_A01G2148
- evm.TU.Gh_D07G0243
- evm.TU.Gh_D12G2181
- evm.TU.Gh_D02G1649
- evm.TU.Gh_D10G1816
- evm.TU.Gh_D01G2168
- evm.TU.Gh_A08G0693
- evm.TU.Gh_D03G1371
- evm.TU.Gh_D05G0412
- evm.TU.Gh_A13G1709
- evm.TU.Gh_A07G1995
- evm.TU.Gh_A08G0634
- evm.TU.Gh_A01G0890
- evm.TU.Gh_A13G2117
- evm.TU.Gh_A02G1510
- evm.TU.Gh_D10G0717
- evm.TU.Gh_D12G2323
- evm.TU.Gh_D08G2078
- evm.TU.Gh_A08G0378
- evm.TU.Gh_A07G1171
- evm.TU.Gh_D09G1479
- evm.TU.Gh_A12G0338
- evm.TU.Gh_D10G0519
- evm.TU.Gh_A03G1816
- evm.TU.Gh_D07G2391
- evm.TU.Gh_A09G0917
- evm.TU.Gh_D13G2392
- evm.TU.Gh_A13G0153
- evm.TU.Gh_D11G2754
- evm.TU.Gh_A10G0113
- evm.TU.Gh_D11G2036
- evm.TU.Gh_A05G3827
- evm.TU.Gh_A05G0716
- evm.TU.Gh_A12G2541
- evm.TU.Gh_D08G0936
- evm.TU.Gh_D10G0117
- evm.TU.Gh_D01G1188
- evm.TU.Gh_A09G2437
- evm.TU.Gh_A10G1773
- evm.TU.Gh_A11G1179
- evm.TU.Gh_A13G1993
- evm.TU.Gh_D12G2391
- evm.TU.Gh_D01G2359
- evm.TU.Gh_A04G0606
- evm.TU.Gh_D13G2314
- evm.TU.Gh_A11G2988
- evm.TU.Gh_A05G3364
- evm.TU.Gh_D13G2456
- evm.TU.Gh_A09G1153
- evm.TU.Gh_D05G2989
- evm.TU.Gh_A05G0503
- evm.TU.Gh_A04G0880
- evm.TU.Gh_D01G0969
- evm.TU.Gh_D13G2513
- evm.TU.Gh_D07G1271
- evm.TU.Gh_D12G1667
- evm.TU.Gh_D05G1277
- evm.TU.Gh_D09G1590
- evm.TU.Gh_D04G0532
- evm.TU.Gh_D12G0510
- evm.TU.Gh_A06G0010
- evm.TU.Gh_A12G2166
- evm.TU.Gh_D08G1205
- evm.TU.Gh_A12G2212
- evm.TU.Gh_D05G3516
- evm.TU.Gh_A03G1214
- evm.TU.Gh_D13G0399
- evm.TU.Gh_D07G2009
- evm.TU.Gh_D07G2064
- evm.TU.Gh_A05G0310
- evm.TU.Gh_D08G1585
- evm.TU.Gh_A05G3803
- evm.TU.Gh_D05G2400
- evm.TU.Gh_D13G0930
- evm.TU.Gh_D08G1949
- evm.TU.Gh_A12G2006
- evm.TU.Gh_D09G0947
- evm.TU.Gh_D12G1243
- evm.TU.Gh_A10G1986
- evm.TU.Gh_A12G2147
- evm.TU.Gh_D09G1888
- evm.TU.Gh_A13G0013
- evm.TU.Gh_A01G1113
- evm.TU.Gh_D03G0373
- evm.TU.Gh_A09G1288
- evm.TU.Gh_D01G1114
- evm.TU.Gh_D13G0261
- evm.TU.Gh_D12G2211
- evm.TU.Gh_A07G2301
- evm.TU.Gh_A01G0575
- evm.TU.Gh_D04G1066
- evm.TU.Gh_D02G1329
- evm.TU.Gh_D03G1479
- evm.TU.Gh_A12G2571
- evm.TU.Gh_A12G0501
- evm.TU.Gh_D09G1375
- evm.TU.Gh_D10G1788
- evm.TU.Gh_A08G0230
- evm.TU.Gh_A10G1541
- evm.TU.Gh_D12G1880
- evm.TU.Gh_D03G0292
- evm.TU.Gh_A03G0210
- evm.TU.Gh_A06G1215
- evm.TU.Gh_A07G1803
- evm.TU.Gh_A13G1194
- evm.TU.Gh_D04G0893
- evm.TU.Gh_D02G2249
- evm.TU.Gh_D05G2340
- evm.TU.Gh_D08G2556
- evm.TU.Gh_A12G0442
- evm.TU.Gh_D04G1368
- evm.TU.Gh_A02G0978
- evm.TU.Gh_A12G0132
- evm.TU.Gh_D11G3304
- evm.TU.Gh_A03G1921
- evm.TU.Gh_A05G2727
- evm.TU.Gh_D09G2332
- evm.TU.Gh_A07G1614
- evm.TU.Gh_A05G2464
- evm.TU.Gh_D05G2078
- evm.TU.Gh_A08G2191
- evm.TU.Gh_A05G1804
- evm.TU.Gh_D06G0364
- evm.TU.Gh_D08G2140
- evm.TU.Gh_A04G0196
- evm.TU.Gh_D05G3509
- evm.TU.Gh_D11G0641
- evm.TU.Gh_A04G0182
- evm.TU.Gh_A05G3108
- evm.TU.Gh_D01G0586
- evm.TU.Gh_D04G1382
- evm.TU.Gh_A06G2118
- evm.TU.Gh_A07G0865
- evm.TU.Gh_A01G0543
- evm.TU.Gh_D07G2002
- evm.TU.Gh_A08G1234
- evm.TU.Gh_D11G2748
- evm.TU.Gh_A04G0868
- evm.TU.Gh_D04G0264
- evm.TU.Gh_D02G2360
- evm.TU.Gh_A07G0188
- evm.TU.Gh_A13G0128
- evm.TU.Gh_A02G0260
- evm.TU.Gh_D05G3517
- evm.TU.Gh_A08G2389
- evm.TU.Gh_A05G1065
- evm.TU.Gh_A11G2434
- evm.TU.Gh_A08G0782
- evm.TU.Gh_D09G1511
- evm.TU.Gh_A05G1611
- evm.TU.Gh_A01G1243
- evm.TU.Gh_D10G1605
- evm.TU.Gh_D11G0523
- evm.TU.Gh_A07G0130
- evm.TU.Gh_A08G1791
- evm.TU.Gh_A13G0311
- evm.TU.Gh_A05G1108
- evm.TU.Gh_A13G1308
- evm.TU.Gh_D04G1153
- evm.TU.Gh_A03G1958
- evm.TU.Gh_D08G0317
- evm.TU.Gh_A09G1294
- evm.TU.Gh_D04G1434
- evm.TU.Gh_A11G1922
- evm.TU.Gh_D10G2047
- evm.TU.Gh_A11G3222
- evm.TU.Gh_A12G1239
- evm.TU.Gh_A12G2168
- evm.TU.Gh_A08G0351
- evm.TU.Gh_D04G1213
- evm.TU.Gh_A09G0923
- evm.TU.Gh_D12G2199
- evm.TU.Gh_A01G1922
- evm.TU.Gh_D11G2653
- evm.TU.Gh_A03G1178
- evm.TU.Gh_A01G1110
- evm.TU.Gh_D02G0790
- evm.TU.Gh_D09G1329
- evm.TU.Gh_A06G1934
- evm.TU.Gh_D05G3853
- evm.TU.Gh_D11G0079
- evm.TU.Gh_D03G0772
- evm.TU.Gh_D01G0069
- evm.TU.Gh_D02G1773
- evm.TU.Gh_A04G0180
- evm.TU.Gh_A04G0460
- evm.TU.Gh_D12G0315
- evm.TU.Gh_A03G1930
- evm.TU.Gh_D07G0560
- evm.TU.Gh_A06G0466
- evm.TU.Gh_A01G0069
- evm.TU.Gh_D13G0216
- evm.TU.Gh_D08G1519
- evm.TU.Gh_D11G2885
- evm.TU.Gh_D02G2025
- evm.TU.Gh_D03G1664
- evm.TU.Gh_D10G2293
- evm.TU.Gh_A12G2021
- evm.TU.Gh_D10G0588
- evm.TU.Gh_A08G1792
- evm.TU.Gh_D09G1338
- evm.TU.Gh_A08G0832
- evm.TU.Gh_A10G1517
- evm.TU.Gh_D11G0264
- evm.TU.Gh_A12G1857
- evm.TU.Gh_A05G2691
- evm.TU.Gh_D11G2321
- evm.TU.Gh_A10G0930
- evm.TU.Gh_A06G0917
- evm.TU.Gh_D11G0964
- evm.TU.Gh_A13G1466
- evm.TU.Gh_D08G2141
- evm.TU.Gh_D11G2624
- evm.TU.Gh_A05G3963
- evm.TU.Gh_D03G1175
- evm.TU.Gh_D08G1197
- evm.TU.Gh_D13G0446
- evm.TU.Gh_A13G1017
- evm.TU.Gh_D12G1785
- evm.TU.Gh_A11G0251
- evm.TU.Gh_D13G1265
- evm.TU.Gh_D07G0092
- evm.TU.Gh_D05G2535
- evm.TU.Gh_D01G1419
- evm.TU.Gh_A07G0492
- evm.TU.Gh_A05G0679
- evm.TU.Gh_A03G0407
- evm.TU.Gh_D04G0712
- evm.TU.Gh_D02G0636
- evm.TU.Gh_A09G1700
- evm.TU.Gh_A09G1385
- evm.TU.Gh_D05G1937
- evm.TU.Gh_A11G2046
- evm.TU.Gh_D09G2132
- evm.TU.Gh_D10G1768
- evm.TU.Gh_A01G1234
- evm.TU.Gh_D02G1314
- evm.TU.Gh_A13G1926
- evm.TU.Gh_D02G2006
- evm.TU.Gh_A05G0483
- evm.TU.Gh_A10G0548
- evm.TU.Gh_A12G1265
- evm.TU.Gh_D11G3254
- evm.TU.Gh_A11G0074
- evm.TU.Gh_D05G2838
- evm.TU.Gh_D13G0206
- evm.TU.Gh_A05G0528
- evm.TU.Gh_A07G1855
- evm.TU.Gh_D09G1520
- evm.TU.Gh_A05G1936
- evm.TU.Gh_A05G3681
- evm.TU.Gh_D12G0195
- evm.TU.Gh_D13G0081
- evm.TU.Gh_D02G1805
- evm.TU.Gh_A04G0881
- evm.TU.Gh_D11G3534
- evm.TU.Gh_A09G2428
- evm.TU.Gh_A11G3221
- evm.TU.Gh_D12G2601
- evm.TU.Gh_A13G0191
- evm.TU.Gh_D13G2141
- evm.TU.Gh_A06G1923
- evm.TU.Gh_A05G3047
- evm.TU.Gh_D08G2273
- evm.TU.Gh_A09G1675
- evm.TU.Gh_A04G0291
- evm.TU.Gh_D04G1810
- evm.TU.Gh_D09G2267
- evm.TU.Gh_A12G2473
- evm.TU.Gh_A07G1798
- evm.TU.Gh_A06G1561
- evm.TU.Gh_A05G3140
- evm.TU.Gh_D12G2392
- evm.TU.Gh_D01G1523
- evm.TU.Gh_A05G3005
- evm.TU.Gh_D04G0493
- evm.TU.Gh_A05G2380
- evm.TU.Gh_A07G1593
- evm.TU.Gh_D05G2645
- evm.TU.Gh_D02G1468
- evm.TU.Gh_A04G0058
- evm.TU.Gh_D05G3672
- evm.TU.Gh_D05G0507
- evm.TU.Gh_A09G0316
- evm.TU.Gh_A05G2986
- evm.TU.Gh_A03G1595
- evm.TU.Gh_A05G0390
- evm.TU.Gh_A11G2508
- evm.TU.Gh_A02G1262
- evm.TU.Gh_A11G0609
- evm.TU.Gh_A03G1058
- evm.TU.Gh_D11G0837
- evm.TU.Gh_A09G0490
- evm.TU.Gh_D10G0438
- evm.TU.Gh_A05G1929
- evm.TU.Gh_D02G2066
- evm.TU.Gh_D05G0508
- evm.TU.Gh_D11G1770
- evm.TU.Gh_A03G1650
- evm.TU.Gh_D11G2350
- evm.TU.Gh_A11G0097
- evm.TU.Gh_D07G2204
- evm.TU.Gh_D01G2205
- evm.TU.Gh_D13G0230
- evm.TU.Gh_A03G1431
- evm.TU.Gh_A05G0391
- evm.TU.Gh_D02G0763
- evm.TU.Gh_D05G3817
- evm.TU.Gh_D09G0497
- evm.TU.Gh_A01G1457
- evm.TU.Gh_D11G1574
- evm.TU.Gh_A02G0660
- evm.TU.Gh_Sca005145G02
- evm.TU.Gh_D09G2263
- evm.TU.Gh_D12G1465
- evm.TU.Gh_D04G1330
- evm.TU.Gh_D02G0215
- evm.TU.Gh_D12G1971
- evm.TU.Gh_D04G0051
- evm.TU.Gh_A12G2213
- evm.TU.Gh_D04G1038
- evm.TU.Gh_D05G3830
- evm.TU.Gh_A11G2027
- evm.TU.Gh_A05G1285
- evm.TU.Gh_A06G0525
- evm.TU.Gh_D05G3818
- evm.TU.Gh_D04G1778
- evm.TU.Gh_A03G0039
- evm.TU.Gh_A07G0401
- evm.TU.Gh_A06G2071
- evm.TU.Gh_Sca005111G01
- evm.TU.Gh_D12G1647
- evm.TU.Gh_D07G2133
- evm.TU.Gh_A08G1616
- evm.TU.Gh_D08G2241
- evm.TU.Gh_D08G2508
- evm.TU.Gh_D09G1674
- evm.TU.Gh_A12G0544
- evm.TU.Gh_A12G1525
- evm.TU.Gh_D02G0703
- evm.TU.Gh_A01G0811
- evm.TU.Gh_A12G2296
- evm.TU.Gh_A12G0787
- evm.TU.Gh_A10G0117
- evm.TU.Gh_A05G2765
- evm.TU.Gh_A08G1293
- evm.TU.Gh_Sca005973G01
- evm.TU.Gh_A09G2087
- evm.TU.Gh_D07G0145
- evm.TU.Gh_A01G0574
- evm.TU.Gh_D05G2786
- evm.TU.Gh_A05G0159
- evm.TU.Gh_D11G0189
- evm.TU.Gh_A08G1486
- evm.TU.Gh_D06G1459
- evm.TU.Gh_D07G2154
- evm.TU.Gh_A05G2508
- evm.TU.Gh_D01G0656
- evm.TU.Gh_D06G0505
- evm.TU.Gh_A08G1318
- evm.TU.Gh_A02G0671
- evm.TU.Gh_D12G1848
- evm.TU.Gh_D07G0283
- evm.TU.Gh_A04G0598
- evm.TU.Gh_A10G0956
- evm.TU.Gh_D01G0084
- evm.TU.Gh_A10G0528
- evm.TU.Gh_A06G1995
- evm.TU.Gh_A03G2015
- evm.TU.Gh_D12G2772
- evm.TU.Gh_A11G3076
- evm.TU.Gh_A01G2000
- evm.TU.Gh_A03G2153
- evm.TU.Gh_D09G2255
- evm.TU.Gh_A05G2344
- evm.TU.Gh_A07G1227
- evm.TU.Gh_A12G2668
- evm.TU.Gh_D11G2743
- evm.TU.Gh_D04G1836
- evm.TU.Gh_A12G0234
- evm.TU.Gh_A11G0414
- evm.TU.Gh_D13G0200
- evm.TU.Gh_A11G0197
- evm.TU.Gh_A04G0109
- evm.TU.Gh_D12G2456
- evm.TU.Gh_D12G2127
- evm.TU.Gh_D05G0927
- evm.TU.Gh_A03G0439
- evm.TU.Gh_D08G0655
- evm.TU.Gh_A05G2100
- evm.TU.Gh_D01G2254
- evm.TU.Gh_D05G3270
- evm.TU.Gh_D13G0175
- evm.TU.Gh_A01G1112
- evm.TU.Gh_A05G3387
- evm.TU.Gh_D04G0197
- evm.TU.Gh_A05G1869
- evm.TU.Gh_D13G0753
- evm.TU.Gh_D13G2231
- evm.TU.Gh_D13G1991
- evm.TU.Gh_A11G2636
- evm.TU.Gh_D12G2674
- evm.TU.Gh_D03G1026
- evm.TU.Gh_D03G1007
- evm.TU.Gh_A07G1796
- evm.TU.Gh_A05G0870
- evm.TU.Gh_D01G0894
- evm.TU.Gh_D07G1996
- evm.TU.Gh_D01G2335
- evm.TU.Gh_D01G0046
- evm.TU.Gh_D02G0946
- evm.TU.Gh_A05G1089
- evm.TU.Gh_D02G2361
- evm.TU.Gh_A08G2301
- evm.TU.Gh_D09G1714
- evm.TU.Gh_D10G1218
- evm.TU.Gh_A01G0860
- evm.TU.Gh_A10G0169
- evm.TU.Gh_A09G1452
- evm.TU.Gh_A07G1240
- evm.TU.Gh_A03G0520
- evm.TU.Gh_D02G0801
- evm.TU.Gh_D11G2667
- evm.TU.Gh_A12G2155
- evm.TU.Gh_A08G0627
- evm.TU.Gh_D10G2430
- evm.TU.Gh_A13G1995
- evm.TU.Gh_A02G1023
- evm.TU.Gh_A12G2719
- evm.TU.Gh_D07G1999
- evm.TU.Gh_A02G0755
- evm.TU.Gh_A01G1725
- evm.TU.Gh_D11G0354
- evm.TU.Gh_D06G0487
- evm.TU.Gh_A12G1947
- evm.TU.Gh_A05G3143
- evm.TU.Gh_A12G1981
- evm.TU.Gh_A06G1558
- evm.TU.Gh_A13G0011
- evm.TU.Gh_D10G0569
- evm.TU.Gh_D09G2019
- evm.TU.Gh_D02G0453
- evm.TU.Gh_D12G0469
- evm.TU.Gh_A01G0083
- evm.TU.Gh_D06G1345
- evm.TU.Gh_D10G0190
- evm.TU.Gh_D04G2010
- evm.TU.Gh_D04G1524
- evm.TU.Gh_A03G1509
- evm.TU.Gh_D09G0396
- evm.TU.Gh_D13G0430
- evm.TU.Gh_D06G0027
- evm.TU.Gh_D11G0148
- evm.TU.Gh_A12G1748
- evm.TU.Gh_D13G0052
- evm.TU.Gh_D13G0010
- evm.TU.Gh_A07G0049
- evm.TU.Gh_A07G0371
- evm.TU.Gh_Sca007330G01
- evm.TU.Gh_D06G1962
- evm.TU.Gh_D09G2169
- evm.TU.Gh_D01G1841
- evm.TU.Gh_A05G0168
- evm.TU.Gh_A10G0696
- evm.TU.Gh_D07G1277
- evm.TU.Gh_D07G0776
- evm.TU.Gh_D01G1187
- evm.TU.Gh_D09G1336
- evm.TU.Gh_A11G1181
- evm.TU.Gh_D08G1352
- evm.TU.Gh_D03G1484
- evm.TU.Gh_A03G0266
- evm.TU.Gh_D13G2055
- evm.TU.Gh_A03G1606
- evm.TU.Gh_A01G1871
- evm.TU.Gh_D03G0543
- evm.TU.Gh_A05G3775
- evm.TU.Gh_A07G0437
- evm.TU.Gh_A13G0636
- evm.TU.Gh_A08G1387
- evm.TU.Gh_Sca006272G01
- evm.TU.Gh_D05G0830
- evm.TU.Gh_A06G1544
- evm.TU.Gh_A12G2379
- evm.TU.Gh_A09G1532
- evm.TU.Gh_D02G1371
- evm.TU.Gh_A10G2111
- evm.TU.Gh_D04G0487
- evm.TU.Gh_A12G1752
- evm.TU.Gh_A11G0161
- evm.TU.Gh_A07G0439
- evm.TU.Gh_A03G1061
- evm.TU.Gh_D07G0042
- evm.TU.Gh_D06G0074
- evm.TU.Gh_D07G0857
- evm.TU.Gh_D08G0278
- evm.TU.Gh_A02G0220
- evm.TU.Gh_A09G0375
- evm.TU.Gh_A10G1949
- evm.TU.Gh_D10G0690
- evm.TU.Gh_D13G0027
- evm.TU.Gh_D02G1701
- evm.TU.Gh_D03G0412
- evm.TU.Gh_A08G0561
- evm.TU.Gh_A01G0514
- evm.TU.Gh_D10G0590
- evm.TU.Gh_A05G0807
- evm.TU.Gh_D02G0752
- evm.TU.Gh_A01G0990
- evm.TU.Gh_A02G1272
- evm.TU.Gh_D08G0238
- evm.TU.Gh_D06G2289
- evm.TU.Gh_D08G0801
- evm.TU.Gh_A01G1770
- evm.TU.Gh_D04G1298
- evm.TU.Gh_D03G0098
- evm.TU.Gh_A11G2264
- evm.TU.Gh_A11G1741
- evm.TU.Gh_D12G1899
- evm.TU.Gh_A13G0260
- evm.TU.Gh_A13G1585
- evm.TU.Gh_D04G1316
- evm.TU.Gh_D09G0712
- evm.TU.Gh_D03G0054
- evm.TU.Gh_D13G0181
- evm.TU.Gh_Sca017354G01
- evm.TU.Gh_D04G0825
- evm.TU.Gh_D05G0122
- evm.TU.Gh_A09G0874
- evm.TU.Gh_A10G1589
- evm.TU.Gh_D12G2507
- evm.TU.Gh_A06G0688
- evm.TU.Gh_A12G1177
- evm.TU.Gh_D11G2987
- evm.TU.Gh_D09G1576
- evm.TU.Gh_A10G0149
- evm.TU.Gh_D13G0413
- evm.TU.Gh_D02G0840

Cell type: Epidermis, ovule
